ADAMTS5 (Homo sapiens): relations recorded in Comparative Toxicogenomics Database
Pathway Commons computed the links between genes from records about chemicals. Many just mean that two genes share a chemical or a treatment in the cited papers.

ADAMTS5 has its expression controlled by ITCH [PMID 35385713]; JAG1 [PMID 35385713]; NOG [PMID 27188386].
ADAMTS5 has its state changed by IL1B.
ADAMTS5 is affected by (-)-epigallocatechin 3-gallate [PMID 22079256]; 2-palmitoylglycerol [PMID 37199045]; Arsenic [PMID 25304211]; Arsenic Trioxide [PMID 25258189]; Chitosamine [PMID 16300972, 19909832]; Dasatinib [PMID 20579391]; Dulaglutide [PMID 32004530]; Glucosamine [PMID 16300972, 19909832]; L-proline betaine [PMID 32417162]; Licochalcone B [PMID 33647349]; Selenium [PMID 19244175]; T-2 toxin [PMID 18196609, 22800716]; Vitamin E [PMID 19244175]; aldehydo-D-mannosamine [PMID 19909832]; all-trans-retinoic acid [PMID 21934132]; aristolochic acid A [PMID 33212167]; benzo[a]pyrene [PMID 27901495]; benzo[a]pyrene diol epoxide I [PMID 20382639]; bisphenol A [PMID 31601247]; bisphenol F [PMID 31601247]; carbamazepine [PMID 25979313]; chromium atom [PMID 21437242]; chromium(6+) [PMID 30690063]; cisplatin [PMID 20705681]; crocidolite asbestos [PMID 24160326].
ADAMTS5 is affected by dorsomorphin [PMID 27188386]; doxorubicin [PMID 16404146]; fonofos [PMID 22847954]; formaldehyde [PMID 28937961]; fulvestrant [PMID 31601247]; lead(0) [PMID 28903495]; lipopolysaccharide [PMID 35385713]; nickel atom [PMID 24768652, 25583101]; paclitaxel [PMID 20705681]; paracetamol [PMID 21420995]; parathion [PMID 22847954]; phenylmercury acetate [PMID 27188386]; potassium chromate [PMID 22079256, 22714537]; sodium arsenite [PMID 25493608, 29361514]; succimer [PMID 26378955]; sulforaphane [PMID 31838189]; terbufos [PMID 22847954]; trans-2-Phenylcyclopropanecarboxylic acid; trichostatin A [PMID 24935251]; valproic acid [PMID 23179753, 24935251, 25979313, 28001369]; vorinostat [PMID 26272509].